Text mining of the figure suggests these Homo sapiens genes: AHR, PAH, ARNT, BRCA1, TRAF6, CYP1A1, CYP1A2
Text mining of the figure suggests these Mus musculus genes: Ahr, Pah, Arnt, Brca1, Traf6, Cyp1a1, Cyp1a2

Caption: Overview of the NR-AhR signaling pathway. AhR is an inactive cytosolic transcription factor bound to several co-chaperones. When a ligand passively diffuses through the cell membrane and binds to AhR, the ligand-receptor complex translocates into the nucleus, and the chaperones dissociate. Once in the nucleus, the AhR dimerizes with the AhR nuclear translocator (ARNT) forming an active heterodimer. The activated heterodimer complex interacts with DNA directly or indirectly by binding to recognition sequences located in the promoter regions of target genes, such as the xenobiotic response elements (XRE). BRCA1 modulates the expression of genes involved in xenobiotic stress responses [], and was selected by our pipeline as an important protein feature in AhR toxicity. The binding of the heterodimer complex to the DNA activates the transcription of genes leading to proteins that affect inflammation, the cell cycle, and immunological response. The toxicity of the ligand-activated AhR can also be mediated by non-genomic action through enzymatic activation and the triggering of other pathways, such as the NF-B pathway, which involves the TRAF6 protein, another important protein selected by our pipeline. The interconnection of different pathways as shown exemplifies how our pipeline can decipher different mechanisms for AhR toxicity induced by the toxic compounds.
Paper: Identifying Protein Features and Pathways Responsible for Toxicity Using Machine Learning and Tox21: Implications for Predictive Toxicology. Lama Moukheiber, et al. Molecules. 2022 May;27(9):3021. PMC9099959, F3
Pathway figure: Identifying Protein Features and Pathways Responsible for Toxicity Using Machine Learning and Tox21: Implications for Predictive Toxicology
